L-methionine biosynthesis I (HOMOSER-METSYN-PWY)

Organism: Pseudomonas aeruginosa PAO1
Source: PAMDB

Proteins:
5-methyltetrahydropteroyltriglutamate--homocysteine methyltransferase (metE, PA1927)

Metabolites:
Hydrogen ion; coenzyme A; L-Cysteine; 2-aminoprop-2-enoate; succinate; succinyl-CoA; L-Homoserine; L-Methionine; L-Homocysteine; L-Cystathionine; O-succinyl-L-homoserine; N5-methyl--tetrahydropteroyl tri-L-glutamate; tetrahydropteroyl tri-L-glutamate